Transport, Inner Membrane in Salmonella pan-reactome (part 2 of 2)
Subsystem of iYS1720, a genome-scale metabolic model of Salmonella pan-reactome. It holds 325 reactions and 197 genes.

- Fused thiol:disulfide interchange protein (reduced) [cytosol] + Periplasmic disulfide isomerase/thiol-disulphide oxidase (oxidized) [periplasm] -> Fused thiol:disulfide interchange protein (oxidized) [cytosol] + Periplasmic disulfide isomerase/thiol-disulphide oxidase (reduced) [periplasm]. Thiol:disulfide reductase (DsbG), encoded by DsbD [STM4323] and DsbG [STM0607].
- H+ [periplasm] + Thymidine [periplasm] -> H+ [cytosol] + Thymidine [cytosol]. Thymidine transport in via proton symport (periplasm), encoded by NupG [STM3113] or NupC [STM2409].
- H+ [periplasm] + Thymidine [periplasm] <-> H+ [cytosol] + Thymidine [cytosol]. Thymidine transport in via proton symport (periplasm), encoded by XapB [STM2421].
- ATP [cytosol] + H2O [cytosol] + Thiamin [periplasm] -> ADP [cytosol] + H+ [cytosol] + Phosphate [cytosol] + Thiamin [cytosol]. Thiamine transport via ABC system (periplasm), encoded by TbpA [STM0108] and YabK [STM0107] and YabJ [STM0106].
- H+ [periplasm] + Thymine [cytosol] -> H+ [cytosol] + Thymine [periplasm]. Thymine transport out via proton antiport (periplasm), no gene assigned.
- H+ [periplasm] + L-Tryptophan [periplasm] <-> H+ [cytosol] + L-Tryptophan [cytosol]. L-tryptophan reversible transport via proton symport (periplasm), encoded by AroP [STM0150] or Mtr [STM3279].
- H+ [periplasm] + L-Tyrosine [periplasm] <-> H+ [cytosol] + L-Tyrosine [cytosol]. L-tyrosine reversible transport via proton symport (periplasm), encoded by TyrP [STM1937] or AroP [STM0150] or PheP [STM0568].
- H+ [periplasm] + Uracil [periplasm] -> H+ [cytosol] + Uracil [cytosol]. Uracil transport in via proton symport (periplasm), encoded by UraA [STM2497] or KPN_02820.
- Urea [periplasm] <-> Urea [cytosol]. Urea transport via facilitate diffusion (periplasm), encoded by GlpF [STM4087].
- H+ [periplasm] + Uridine [periplasm] -> H+ [cytosol] + Uridine [cytosol]. Uridine transport in via proton symport (periplasm), encoded by NupG [STM3113] or NupC [STM2409].
- H+ [periplasm] + Uridine [periplasm] <-> H+ [cytosol] + Uridine [cytosol]. Uridine transport in via proton symport (periplasm), encoded by XapB [STM2421].
- ATP [cytosol] + H2O [cytosol] + L-Valine [periplasm] -> ADP [cytosol] + H+ [cytosol] + Phosphate [cytosol] + L-Valine [cytosol]. L-valine transport via ABC system (periplasm), encoded by LivF [STM3560] and LivG [STM3561] and LivH [STM3563] and LivJ [STM3567] and LivM [STM3562].
- H+ [periplasm] + L-Valine [periplasm] <-> H+ [cytosol] + L-Valine [cytosol]. L-valine reversible transport via proton symport (periplasm), encoded by BrnQ [STM0399].
- H+ [periplasm] + Xanthine [periplasm] -> H+ [cytosol] + Xanthine [cytosol]. Xanthine transport in via proton symport (periplasm), encoded by YicE [STM3747].
- Xanthine [periplasm] <-> Xanthine [cytosol]. Xanthine reversible transport (periplasm), no gene assigned.
- H+ [periplasm] + Xanthosine [periplasm] <-> H+ [cytosol] + Xanthosine [cytosol]. Xanthosine transport via proton symport (periplasm), encoded by XapB [STM2421].
- H+ [periplasm] + L-Xylulose [periplasm] -> H+ [cytosol] + L-Xylulose [cytosol]. L-xylulose transport in via proton symport (periplasm), encoded by YiaM [STM3671] and YiaN [STM3672] and YiaO [STM3673].
- H+ [periplasm] + D-Xylose [periplasm] -> H+ [cytosol] + D-Xylose [cytosol]. D-xylose transport in via proton symport (periplasm), encoded by None [STM0042].
- 2-Aminoethylphosphonate [periplasm] + ATP [cytosol] + H2O [cytosol] -> 2-Aminoethylphosphonate [cytosol] + ADP [cytosol] + H+ [cytosol] + Phosphate [cytosol]. AEP transport via ABC system periplasm, encoded by PhnV [STM0426] and PhnU [STM0427] and PhnS [STM0429] and PhnT [STM0428].
- 4 Hydroxyphenylacetic acid C8H8O3 [periplasm] + H+ [periplasm] -> 4 Hydroxyphenylacetic acid C8H8O3 [cytosol] + H+ [cytosol]. 4 hydroxyphenylacetate transport in via proton symport periplasm, encoded by HpaX [STM1107] or ECIAI39_2371.
- ATP [cytosol] + H2O [cytosol] + Salmochelin-S4 [cytosol] -> ADP [cytosol] + H+ [cytosol] + Phosphate [cytosol] + Salmochelin-S4 [periplasm]. Salmochelin S4 transport via ABC system periplasm, encoded by IroC [STM2774].
- ATP [cytosol] + Enterochelin [cytosol] + H2O [cytosol] -> ADP [cytosol] + Enterochelin [periplasm] + H+ [cytosol] + Phosphate [cytosol]. Enterochelin transport2 via ABC system periplasm, encoded by IroC [STM2774].
- Salmochelin-SX [periplasm] <-> Salmochelin-SX [cytosol]. Salmochelin SX facilitated transport periplasm, no gene assigned.
- Cytosine [periplasm] + H+ [periplasm] -> Cytosine [cytosol] + H+ [cytosol]. Cytosine transport in via proton symport (periplasm), encoded by None [STM3333].
- Citrate [periplasm] + 2 Sodium [periplasm] -> Citrate [cytosol] + 2 Sodium [cytosol]. Citrate transport via sodium symport periplasm, encoded by None [STM0057].
- 2-Dehydro-3-deoxy-D-gluconate [periplasm] + H+ [periplasm] <-> 2-Dehydro-3-deoxy-D-gluconate [cytosol] + H+ [cytosol]. 2-dehydro-3-deoxy-D-gluconate transport via proton symport, reversible (periplasm), encoded by KdgT [STM0161].
- Citrate [periplasm] + H+ [periplasm] -> Citrate [cytosol] + H+ [cytosol]. Citrate proton symport periplasm, encoded by CitA [STM0689].
- Citrate [periplasm] -> Citrate [cytosol]. Citrate transport periplasm, encoded by None [STM2786] and None [STM2787] and None [STM2788].
- Isocitrate [periplasm] -> Isocitrate [cytosol]. Isocitrate transport periplasm, encoded by None [STM2786] and None [STM2787] and None [STM2788].
- Cis-Aconitate [periplasm] -> Cis-Aconitate [cytosol]. Cisaconitate transport periplasm, encoded by None [STM2786] and None [STM2787] and None [STM2788].
- Aminoimidazole-riboside [periplasm] <-> Aminoimidazole-riboside [cytosol]. Aminoimidazole riboside facilitated transport periplasm, no gene assigned.
- Residual-atoms-of-reaction-DMBZIDSYN [periplasm] <-> Residual-atoms-of-reaction-DMBZIDSYN [cytosol]. Residual atoms of reaction DMBZIDSYN facilitated transport periplasm, no gene assigned.
- 3-Phospho-D-glycerate [periplasm] + Phosphate [cytosol] -> 3-Phospho-D-glycerate [cytosol] + Phosphate [periplasm]. 3 Phospho D glycerate phosphate antiporter periplasm, encoded by PgtP [STM2399].
- D-Glycerate 2-phosphate [periplasm] + Phosphate [cytosol] -> D-Glycerate 2-phosphate [cytosol] + Phosphate [periplasm]. D Glycerate 2 phosphate phosphate antiporter periplasm, encoded by PgtP [STM2399].
- Phosphoenolpyruvate [periplasm] + Phosphate [cytosol] -> Phosphoenolpyruvate [cytosol] + Phosphate [periplasm]. Phosphoenolpyruvate phosphate antiporter periplasm, encoded by PgtP [STM2399].
- N-Acetyl-D-glucosamine [periplasm] + Phosphoenolpyruvate [cytosol] -> N-Acetyl-D-glucosamine 6-phosphate [cytosol] + Pyruvate [cytosol]. N-Acetyl-D-glucosamine transport via PEP:Pyr PTS  (periplasm), encoded by (ManX [STM1830] and ManY [STM1831] and ManZ [STM1832] and PtsH [STM2431] and PtsI [STM2432]) or (NagE [STM0685] and PtsH [STM2431] and PtsI [STM2432]).
- N-Acetyl-D-mannosamine [periplasm] + Phosphoenolpyruvate [cytosol] -> N-Acetyl-D-mannosamine 6-phosphate [cytosol] + Pyruvate [cytosol]. N-acetyl-D-mannosamine transport via PTS  (periplasm), encoded by ManX [STM1830] and ManY [STM1831] and ManZ [STM1832] and PtsH [STM2431] and PtsI [STM2432].
- D-Glucosamine [periplasm] + Phosphoenolpyruvate [cytosol] -> D-Glucosamine 6-phosphate [cytosol] + Pyruvate [cytosol]. D-glucosamine transport via PEP:Pyr PTS (periplasm), encoded by ManX [STM1830] and ManY [STM1831] and ManZ [STM1832] and PtsH [STM2431] and PtsI [STM2432].
- D-Glucose [periplasm] + Phosphoenolpyruvate [cytosol] -> D-Glucose 6-phosphate [cytosol] + Pyruvate [cytosol]. D-glucose transport via PEP:Pyr PTS (periplasm), encoded by (Crr [STM2433] and PtsG [STM1203] and PtsH [STM2431] and PtsI [STM2432]) or (ManX [STM1830] and ManY [STM1831] and ManZ [STM1832] and PtsH [STM2431] and PtsI [STM2432]) or (Crr [STM2433] and None [STM1465] and PtsH [STM2431] and PtsI [STM2432]).
- Maltose [periplasm] + Phosphoenolpyruvate [cytosol] -> Maltose 6'-phosphate [cytosol] + Pyruvate [cytosol]. Maltose transport via PEP:Pyr PTS (periplasm), encoded by Crr [STM2433] and None [STM1465] and PtsH [STM2431] and PtsI [STM2432].
- D-Mannose [periplasm] + Phosphoenolpyruvate [cytosol] -> D-Mannose 6-phosphate [cytosol] + Pyruvate [cytosol]. D-mannose transport via PEP:Pyr PTS (periplasm), encoded by ManX [STM1830] and ManY [STM1831] and ManZ [STM1832] and PtsH [STM2431] and PtsI [STM2432].
- D-Mannitol [periplasm] + Phosphoenolpyruvate [cytosol] -> D-Mannitol 1-phosphate [cytosol] + Pyruvate [cytosol]. Mannitol transport via PEP:Pyr PTS (periplasm), encoded by MtlA [STM3685] and PtsH [STM2431] and PtsI [STM2432].
- Phosphoenolpyruvate [cytosol] + D-Sorbitol [periplasm] -> Pyruvate [cytosol] + D-Sorbitol 6-phosphate [cytosol]. D-sorbitol transport via PEP:Pyr PTS (periplasm), encoded by PtsH [STM2431] and PtsI [STM2432] and SrlA [STM2832] and SlrB [STM2834] and SrlE [STM2833].
- Phosphoenolpyruvate [cytosol] + Trehalose [periplasm] -> Pyruvate [cytosol] + Alpha,alpha'-Trehalose 6-phosphate [cytosol]. Trehalose transport via PEP:Pyr PTS (periplasm) (EC 2.7.1.69), encoded by Crr [STM2433] and PtsH [STM2431] and PtsI [STM2432] and None [STM4454].
- Galactitol [periplasm] + Phosphoenolpyruvate [cytosol] -> Galactitol 1-phosphate [cytosol] + Pyruvate [cytosol]. Galactitol transport via PEP:Pyr PTS (periplasm), encoded by None [STM3258] and None [STM3259] and None [STM3260] and PtsH [STM2431] and PtsI [STM2432].
- Phosphoenolpyruvate [cytosol] + D-Tagatose [periplasm] -> Pyruvate [cytosol] + D-Tagatose-1-phosphate [cytosol]. D Tagatose transport via PEPPyr PTS periplasm, encoded by None [STM3255] and None [STM3256] and PtsI [STM2432].
- Chitobiose [periplasm] + Phosphoenolpyruvate [cytosol] -> Chitobiose-6-phosphate [cytosol] + Pyruvate [cytosol]. Chitobiose transport via PTS, encoded by CelC [STM1314] and CelA [STM1312] and CelB [STM1313] and PtsH [STM2431] and PtsI [STM2432]. Closed in the default model.
- Phosphoenolpyruvate [cytosol] + Sucrose [periplasm] -> Pyruvate [cytosol] + Sucrose 6-phosphate [cytosol]. Sucrose transport via PEP:Pyr  (periplasm), encoded by KPN_00514.
- L-Ascorbate [periplasm] + Phosphoenolpyruvate [cytosol] -> L-ascorbate-6-phosphate [cytosol] + Pyruvate [cytosol]. L-ascorbate transport via PEP:Pyr PTS (periplasm), encoded by PtsH [STM2431] and PtsI [STM2432] and PtxA [STM4385] and SgaB [STM4384] and None [STM4383_S].
- D-Fructose [periplasm] + Phosphoenolpyruvate [cytosol] -> D-Fructose 6-phosphate [cytosol] + Pyruvate [cytosol]. Fructose transport via PEP:Pyr PTS (f6p generating) (periplasm), encoded by ManX [STM1830] and ManY [STM1831] and ManZ [STM1832] and PtsH [STM2431] and PtsI [STM2432].
- D-Fructose [periplasm] + Phosphoenolpyruvate [cytosol] -> D-Fructose 1-phosphate [cytosol] + Pyruvate [cytosol]. D-fructose transport via PEP:Pyr PTS (periplasm), encoded by FruA [STM2204] and FruF [STM2206] and PtsH [STM2431] and PtsI [STM2432].
- L-tartrate [periplasm] <-> L-tartrate [cytosol]. Tartrate facilitated transport periplasm, no gene assigned.
- D-tartrate [periplasm] <-> D-tartrate [cytosol]. D Tartrate facilitated transport periplasm, encoded by None [STM3356].
- L-Aspartate [periplasm] + 3 H+ [periplasm] -> L-Aspartate [cytosol] + 3 H+ [cytosol]. L-asparate transport via proton symport (3 H) (periplasm), encoded by DcuA [STM4325] or DcuB [STM4301] or None [STM3599].
- Fumarate [periplasm] + 3 H+ [periplasm] -> Fumarate [cytosol] + 3 H+ [cytosol]. Fumarate transport via proton symport (3 H) (periplasm), encoded by DcuA [STM4325] or DcuB [STM4301] or DcuC [STM0627] or None [STM3599].
- Fumarate [periplasm] + Succinate [cytosol] <-> Fumarate [cytosol] + Succinate [periplasm]. Succinate:fumarate antiporter (periplasm), encoded by DcuB [STM4301] or DcuC [STM0627] or DcuA [STM4325] or None [STM3599].
- 2 H+ [periplasm] + Succinate [periplasm] -> 2 H+ [cytosol] + Succinate [cytosol]. Succinate transport via proton symport (2 H) (periplasm), encoded by DctA [STM3614].
- Citrate [periplasm] + Succinate [cytosol] -> Citrate [cytosol] + Succinate [periplasm]. Citrate transport via succinate antiport (periplasm), encoded by CitT [STM0618].
- 3 H+ [periplasm] + Succinate [periplasm] -> 3 H+ [cytosol] + Succinate [cytosol]. Succintate transport via proton symport (3 H) (periplasm), encoded by DcuB [STM4301] or DcuA [STM4325] or None [STM3599].
- H+ [periplasm] + Succinate [cytosol] -> H+ [cytosol] + Succinate [periplasm]. Succinate transport out via proton antiport (periplasm), no gene assigned.
- 3 H+ [periplasm] + L-Malate [periplasm] -> 3 H+ [cytosol] + L-Malate [cytosol]. Malate transport via proton symport (3 H) (periplasm), encoded by DcuB [STM4301] or DcuA [STM4325] or None [STM3599].
- ATP [cytosol] + Ferrioxamine-B-fe [periplasm] + H2O [cytosol] -> ADP [cytosol] + Ferrioxamine-B-fe [cytosol] + H+ [cytosol] + Phosphate [cytosol]. Ferrioxamine B fe transport via ABC system periplasm, encoded by FhuB [STM0194] and FhuC [STM0192] and FhuD [STM0193].
- ATP [cytosol] + Ferrioxamine-E-fe [periplasm] + H2O [cytosol] -> ADP [cytosol] + Ferrioxamine-E-fe [cytosol] + H+ [cytosol] + Phosphate [cytosol]. Ferrioxamine E fe transport via ABC system periplasm, encoded by FhuB [STM0194] and FhuC [STM0192] and FhuD [STM0193].
- ATP [cytosol] + Ferrioxamine-G-fe [periplasm] + H2O [cytosol] -> ADP [cytosol] + Ferrioxamine-G-fe [cytosol] + H+ [cytosol] + Phosphate [cytosol]. Ferrioxamine G fe transport via ABC system periplasm, encoded by FhuB [STM0194] and FhuC [STM0192] and FhuD [STM0193].
- 4-Hydroxy-L-threonine [periplasm] + H+ [periplasm] <-> 4-Hydroxy-L-threonine [cytosol] + H+ [cytosol]. 4-hydroxy-L-threonine transport, encoded by TdcC [STM3243].
- Ferrioxamine-B [periplasm] <-> Ferrioxamine-B [cytosol]. Ferrioxamine B facilitated transport periplasm, no gene assigned.
- Ferrioxamine-E [periplasm] <-> Ferrioxamine-E [cytosol]. Ferrioxamine E facilitated transport periplasm, no gene assigned.
- Ferrioxamine-G [periplasm] <-> Ferrioxamine-G [cytosol]. Ferrioxamine G facilitated transport periplasm, no gene assigned.
- Deoxyribose [periplasm] + H+ [periplasm] <-> Deoxyribose [cytosol] + H+ [cytosol]. Deoxy D ribose transport via proton symport periplasm, encoded by None [STM3792].
- N Ribosylnicotinamide [periplasm] -> N Ribosylnicotinamide [cytosol]. Nicotinamide riboside transport, encoded by PnuC [STM0757].
- H+ [periplasm] + Undecaprenyl diphosphate galactose-rhamnose-mannose-abequose-acetyl [cytosol] -> H+ [cytosol] + Undecaprenyl diphosphate galactose-rhamnose-mannose-abequose-acetyl [periplasm]. O-antigen unit (O5) translocase, encoded by WzxE [STM3926].
- H+ [periplasm] + Tricarballylate [periplasm] -> H+ [cytosol] + Tricarballylate [cytosol]. Tricarballylate transport in via proton symport, encoded by CitA [STM0689].
- Undecaprenyl diphosphate galactose-rhamnose-mannose-abequose [cytosol] -> Undecaprenyl diphosphate galactose-rhamnose-mannose-abequose [periplasm]. O-antigen translocase, encoded by WzxE [STM3926]. Closed in the default model.
- Pyridoxal [periplasm] -> Pyridoxal [cytosol]. Pyridoxal import, no gene assigned.
- Pyridoxine [periplasm] -> Pyridoxine [cytosol]. Pyridoxine import, no gene assigned.
- H+ [periplasm] + Hexanoate (n-C6:0) [periplasm] <-> H+ [cytosol] + Hexanoate (n-C6:0) [cytosol]. Hexanoate transport via proton symport, reversible (periplasm), no gene assigned.
- L-gulonate [periplasm] + H+ [periplasm] <-> L-gulonate [cytosol] + H+ [cytosol]. L-gulonate transport, no gene assigned.
- 1-deoxy-D-xylulose [periplasm] + H+ [periplasm] -> 1-deoxy-D-xylulose [cytosol] + H+ [cytosol]. 1-deoxy-d-xyluose transport, no gene assigned.
- Formamide [cytosol] <-> Formamide [periplasm]. Formamide transport, no gene assigned.
- H+ [periplasm] + Myo-Inositol [periplasm] -> H+ [cytosol] + Myo-Inositol [cytosol]. Myo-inositol transport, encoded by STM4418 or STM4419.
- H+ [periplasm] + Hexadecanoate (n-C16:0) [periplasm] -> H+ [cytosol] + Hexadecanoate (n-C16:0) [cytosol]. Hexadecanoate transport via proton symport, encoded by FadL [STM2391].
- H+ [periplasm] + Octadecanoate (n-C18:0) [periplasm] -> H+ [cytosol] + Octadecanoate (n-C18:0) [cytosol]. Octadecanoate transport via proton symport, encoded by VacJ [STM2392].
- H+ [periplasm] + Octadecenoate (n-C18:1) [periplasm] -> H+ [cytosol] + Octadecenoate (n-C18:1) [cytosol]. Octadecenoate transport via proton symport, encoded by VacJ [STM2392].
- H+ [periplasm] + Tetradecanoate (n-C14:0) [periplasm] -> H+ [cytosol] + Tetradecanoate (n-C14:0) [cytosol]. Tetradecanoate transport via proton symport, encoded by YfdC [STM2393].
- Dodecanoate (n-C12:0) [periplasm] + H+ [periplasm] -> Dodecanoate (n-C12:0) [cytosol] + H+ [cytosol]. Dodecanoate transport via proton symport, encoded by YfdC [STM2393].
- Pyridoxamine [periplasm] -> Pyridoxamine [cytosol]. Pyridoxamine import, no gene assigned.
- Undecaprenyl diphosphate galactose-rhamnose-mannose min [cytosol] -> Undecaprenyl diphosphate galactose-rhamnose-mannose min [periplasm]. O-antigen translocase min, encoded by WzxE [STM3926].
- Fe2+ [cytosol] + H+ [periplasm] -> Fe2+ [periplasm] + H+ [cytosol]. Iron (Fe+2) transport out via proton antiport (periplasm), encoded by YiiP [STM4061].
- (S)-Propane-1,2-diol [periplasm] <-> (S)-Propane-1,2-diol [cytosol]. (S)-Propane-1,2-diol facilitated transport (periplasm), encoded by PduF [STM2037].
- (S)-Propane-1,2-diol [periplasm] <-> (S)-Propane-1,2-diol [cytosol]. (S)-Propane-1,2-diol facilitated transport (periplasm), encoded by PduF [STM2037] or E2348C_RS11430 or E2348C_RS11430.
- 2,3-Dihydroxybenzoate [periplasm] + H+ [periplasm] -> 2,3-Dihydroxybenzoate [cytosol] + H+ [cytosol]. 2-3-Dihydroxybenzoate transport via proton symport periplasm, no gene assigned.
- D-Alanine [periplasm] + ATP [cytosol] + H2O [cytosol] -> ADP [cytosol] + D-Alanine [cytosol] + H+ [cytosol] + Phosphate [cytosol]. D-alanine transport via ABC peptide transporter, encoded by STM1633 and STM1634 and STM1635 and STM1636.
- 2-Acyl-sn-glycero-3-phosphoethanolamine (n-C12:0) [periplasm] -> 2-Acyl-sn-glycero-3-phosphoethanolamine (n-C12:0) [cytosol]. 2-Acyl-sn-glycero-3-phosphoethanolamine (n-C12:0) transporter via facilitated diffusion (periplasm), encoded by YgeD [STM3009].
- 2-Acyl-sn-glycero-3-phosphoethanolamine (n-C14:0) [periplasm] -> 2-Acyl-sn-glycero-3-phosphoethanolamine (n-C14:0) [cytosol]. 2-Acyl-sn-glycero-3-phosphoethanolamine (n-C14:0) transporter via facilitated diffusion (periplasm), encoded by YgeD [STM3009].
- 2-Acyl-sn-glycero-3-phosphoethanolamine (n-C14:1) [periplasm] -> 2-Acyl-sn-glycero-3-phosphoethanolamine (n-C14:1) [cytosol]. 2-Acyl-sn-glycero-3-phosphoethanolamine (n-C14:1) transporter via facilitated diffusion (periplasm), encoded by YgeD [STM3009].
- 2-Acyl-sn-glycero-3-phosphoethanolamine (n-C16:0) [periplasm] -> 2-Acyl-sn-glycero-3-phosphoethanolamine (n-C16:0) [cytosol]. 2-Acyl-sn-glycero-3-phosphoethanolamine (n-C16:0) transporter via facilitated diffusion (periplasm), encoded by YgeD [STM3009].
- 2-Acyl-sn-glycero-3-phosphoethanolamine (n-C16:1) [periplasm] -> 2-Acyl-sn-glycero-3-phosphoethanolamine (n-C16:1) [cytosol]. 2-Acyl-sn-glycero-3-phosphoethanolamine (n-C16:1) transporter via facilitated diffusion (periplasm), encoded by YgeD [STM3009].
- 2-Acyl-sn-glycero-3-phosphoethanolamine (n-C18:0) [periplasm] -> 2-Acyl-sn-glycero-3-phosphoethanolamine (n-C18:0) [cytosol]. 2-Acyl-sn-glycero-3-phosphoethanolamine (n-C18:0) transporter via facilitated diffusion (periplasm), encoded by YgeD [STM3009].
- 2-Acyl-sn-glycero-3-phosphoethanolamine (n-C18:1) [periplasm] -> 2-Acyl-sn-glycero-3-phosphoethanolamine (n-C18:1) [cytosol]. 2-Acyl-sn-glycero-3-phosphoethanolamine (n-C18:1) transporter via facilitated diffusion (periplasm), encoded by YgeD [STM3009].
- 2-Acyl-sn-glycero-3-phosphoglycerol (n-C12:0) [periplasm] -> 2-Acyl-sn-glycero-3-phosphoglycerol (n-C12:0) [cytosol]. 2-Acyl-sn-glycero-3-phosphoglycerol (n-C12:0) transporter via facilitated diffusion (periplasm), encoded by YgeD [STM3009].
- 2-Acyl-sn-glycero-3-phosphoglycerol (n-C14:0) [periplasm] -> 2-Acyl-sn-glycero-3-phosphoglycerol (n-C14:0) [cytosol]. 2-Acyl-sn-glycero-3-phosphoglycerol (n-C14:0) transporter via facilitated diffusion (periplasm), encoded by YgeD [STM3009].
- 2-Acyl-sn-glycero-3-phosphoglycerol (n-C14:1) [periplasm] -> 2-Acyl-sn-glycero-3-phosphoglycerol (n-C14:1) [cytosol]. 2-Acyl-sn-glycero-3-phosphoglycerol (n-C14:1) transporter via facilitated diffusion (periplasm), encoded by YgeD [STM3009].
- 2-Acyl-sn-glycero-3-phosphoglycerol (n-C16:0) [periplasm] -> 2-Acyl-sn-glycero-3-phosphoglycerol (n-C16:0) [cytosol]. 2-Acyl-sn-glycero-3-phosphoglycerol (n-C16:0) transporter via facilitated diffusion (periplasm), encoded by YgeD [STM3009].
- 2-Acyl-sn-glycero-3-phosphoglycerol (n-C16:1) [periplasm] -> 2-Acyl-sn-glycero-3-phosphoglycerol (n-C16:1) [cytosol]. 2-Acyl-sn-glycero-3-phosphoglycerol (n-C16:1) transporter via facilitated diffusion (periplasm), encoded by YgeD [STM3009].
- 2-Acyl-sn-glycero-3-phosphoglycerol (n-C18:0) [periplasm] -> 2-Acyl-sn-glycero-3-phosphoglycerol (n-C18:0) [cytosol]. 2-Acyl-sn-glycero-3-phosphoglycerol (n-C18:0) transporter via facilitated diffusion (periplasm), encoded by YgeD [STM3009].
- 2-Acyl-sn-glycero-3-phosphoglycerol (n-C18:1) [periplasm] -> 2-Acyl-sn-glycero-3-phosphoglycerol (n-C18:1) [cytosol]. 2-Acyl-sn-glycero-3-phosphoglycerol (n-C18:1) transporter via facilitated diffusion (periplasm), encoded by YgeD [STM3009].
- 2-Oxoglutarate [periplasm] + H+ [periplasm] <-> 2-Oxoglutarate [cytosol] + H+ [cytosol]. 2-oxoglutarate reversible transport via symport (periplasm), encoded by KgtP [STM2654].
- D-Alanyl-D-alanine [periplasm] + ATP [cytosol] + H2O [cytosol] -> ADP [cytosol] + D-Alanyl-D-alanine [cytosol] + H+ [cytosol] + Phosphate [cytosol]. D-alanyl-D-alanine (DalaDala) transport via ABC system (periplasm), encoded by DppA [STM3630] and DppB [STM3629] and DppC [STM3628] and DppD [STM3627] and DppF [STM3626].
- L-Alanine [periplasm] + ATP [cytosol] + H2O [cytosol] -> ADP [cytosol] + L-Alanine [cytosol] + H+ [cytosol] + Phosphate [cytosol]. L-alanine transport via ABC system (periplasm), encoded by LivF [STM3560] and LivG [STM3561] and LivH [STM3563] and LivJ [STM3567] and LivM [STM3562].
- L-Alanine [periplasm] + H+ [periplasm] -> L-Alanine [cytosol] + H+ [cytosol]. L-alanine transport in via proton symport (periplasm), encoded by CycA [STM4398].
- L-Alanine [periplasm] + Sodium [periplasm] -> L-Alanine [cytosol] + Sodium [cytosol]. L-alanine transport in via sodium symport (periplasm), encoded by YaaJ [STM0006].
- Allantoin [periplasm] + H+ [periplasm] <-> Allantoin [cytosol] + H+ [cytosol]. Allantoin transport in via proton symport (periplasm), encoded by AllP [STM0522].
- Aerobactin [periplasm] + ATP [cytosol] + H2O [cytosol] -> ADP [cytosol] + Aerobactin [cytosol] + H+ [cytosol] + Phosphate [cytosol]. Aerobactin transport via ABC system (periplasm), encoded by FhuB [STM0194] and FhuC [STM0192] and FhuD [STM0193].
- L-Asparagine [periplasm] + ATP [cytosol] + H2O [cytosol] -> ADP [cytosol] + L-Asparagine [cytosol] + H+ [cytosol] + Phosphate [cytosol]. L-asparagine transport via ABC system (periplasm), no gene assigned.
- L-Asparagine [periplasm] + H+ [periplasm] <-> L-Asparagine [cytosol] + H+ [cytosol]. L-asparagine reversible transport via proton symport (periplasm), encoded by AnsP [STM1584].
- ATP [cytosol] + L Cystine [periplasm] + H2O [cytosol] -> ADP [cytosol] + L Cystine [cytosol] + H+ [cytosol] + Phosphate [cytosol]. L cystine uptake via ABC system periplasm (EC 3.6.3.21), no gene assigned.
- Cytidine [periplasm] + H+ [periplasm] -> Cytidine [cytosol] + H+ [cytosol]. Cytidine transport in via proton symport (periplasm), encoded by NupG [STM3113] or NupC [STM2409].
- Cytidine [periplasm] + H+ [periplasm] <-> Cytidine [cytosol] + H+ [cytosol]. Cytidine transport in via proton symport (periplasm), encoded by XapB [STM2421].
- Deoxyadenosine [periplasm] + H+ [periplasm] -> Deoxyadenosine [cytosol] + H+ [cytosol]. Deoxyadenosine transport in via proton symport (periplasm), encoded by NupC [STM2409] or NupG [STM3113].
- D-Alanine [periplasm] + H+ [periplasm] -> D-Alanine [cytosol] + H+ [cytosol]. D-alanine transport in via proton symport (periplasm), encoded by CycA [STM4398].
- Meso-2,6-Diaminoheptanedioate [periplasm] + ATP [cytosol] + H2O [cytosol] -> Meso-2,6-Diaminoheptanedioate [cytosol] + ADP [cytosol] + H+ [cytosol] + Phosphate [cytosol]. M-diaminopimelic acid ABC transport (periplasm), encoded by FliY [STM1954].
- H+ [periplasm] + D-Serine [periplasm] -> H+ [cytosol] + D-Serine [cytosol]. D-serine transport in via proton symport (periplasm), encoded by CycA [STM4398].
- Deoxyuridine [periplasm] + H+ [periplasm] -> Deoxyuridine [cytosol] + H+ [cytosol]. Deoxyuridine transport in via proton symport (periplasm), encoded by NupC [STM2409] or NupG [STM3113].
- H+ [periplasm] + D-Lactate [periplasm] <-> H+ [cytosol] + D-Lactate [cytosol]. D-lactate transport via proton symport (periplasm), encoded by LldP [STM3692].
- D-Fructose 6-phosphate [periplasm] + 2 Phosphate [cytosol] -> D-Fructose 6-phosphate [cytosol] + 2 Phosphate [periplasm]. Fructose-6-phosphate transport via phosphate antiport (periplasm), encoded by UhpT [STM3787].
- Enterochelin [cytosol] + H+ [periplasm] -> Enterochelin [periplasm] + H+ [cytosol]. Enterochelin transport (secretion), encoded by YbdA [STM0593].
- L-Fucose [periplasm] + H+ [periplasm] <-> L-Fucose [cytosol] + H+ [cytosol]. L-fucose transport via proton symport (periplasm), encoded by None [STM2975].
- Fumarate [periplasm] + 2 H+ [periplasm] -> Fumarate [cytosol] + 2 H+ [cytosol]. Fumarate transport via proton symport (2 H) (periplasm), encoded by DctA [STM3614].
- ATP [cytosol] + Sn-Glycero-3-phosphocholine [periplasm] + H2O [cytosol] -> ADP [cytosol] + Sn-Glycero-3-phosphocholine [cytosol] + H+ [cytosol] + Phosphate [cytosol]. Sn-glycerol-3-phosphocholine transport via ABC system (periplasm), encoded by UgpA [STM3556] and UgpB [STM3557] and UgpC [STM3554] and UgpE [STM3555].
- 1,2-Diacyl-sn-glycerol (ditetradecanoyl, n-C14:0) [periplasm] -> 1,2-Diacyl-sn-glycerol (ditetradecanoyl, n-C14:0) [cytosol]. 1,2 diacylglycerol transport via flipping (periplasm to cytoplasm, n-C14:0), no gene assigned.
- 1,2-Diacyl-sn-glycerol (ditetradec-7-enoyl, n-C14:1) [periplasm] -> 1,2-Diacyl-sn-glycerol (ditetradec-7-enoyl, n-C14:1) [cytosol]. 1,2 diacylglycerol transport via flipping (periplasm to cytoplasm, n-C14:1), no gene assigned.
- 1,2-Diacyl-sn-glycerol (dihexadecanoyl, n-C16:0) [periplasm] -> 1,2-Diacyl-sn-glycerol (dihexadecanoyl, n-C16:0) [cytosol]. 1,2 diacylglycerol transport via flipping (periplasm to cytoplasm, n-C16:0), no gene assigned.
- 1,2-Diacyl-sn-glycerol (dihexadec-9-enoyl, n-C16:1) [periplasm] -> 1,2-Diacyl-sn-glycerol (dihexadec-9-enoyl, n-C16:1) [cytosol]. 1,2 diacylglycerol transport via flipping (periplasm to cytoplasm, n-C16:1), no gene assigned.
- 1,2-Diacyl-sn-glycerol (dioctadecanoyl, n-C18:0) [periplasm] -> 1,2-Diacyl-sn-glycerol (dioctadecanoyl, n-C18:0) [cytosol]. 1,2 diacylglycerol transport via flipping (periplasm to cytoplasm, n-C18:0), no gene assigned.
- 1,2-Diacyl-sn-glycerol (dioctadec-11-enoyl, n-C18:1) [periplasm] -> 1,2-Diacyl-sn-glycerol (dioctadec-11-enoyl, n-C18:1) [cytosol]. 1,2 diacylglycerol transport via flipping (periplasm to cytoplasm, n-C18:1), no gene assigned.
- (R)-Propane-1,2-diol [periplasm] <-> (R)-Propane-1,2-diol [cytosol]. (R)-Propane-1,2-diol facilitated transport (periplasm), encoded by PduF [STM2037].
- 1,4-alpha-D-glucan [periplasm] + ATP [cytosol] + H2O [cytosol] -> 1,4-alpha-D-glucan [cytosol] + ADP [cytosol] + H+ [cytosol] + Phosphate [cytosol]. 1,4-alpha-D-glucan transport via ABC system (periplasm), encoded by MalE [STM4229] and MalF [STM4228] and MalG [STM4227] and MalK [STM4230].
- 2,3-diaminopropionate [periplasm] + H+ [periplasm] -> 2,3-diaminopropionate [cytosol] + H+ [cytosol]. 2,3-diaminopropionate transport in via proton symport, no gene assigned.
- 2-dodecanoyl-sn-glycerol 3-phosphate [periplasm] -> 2-dodecanoyl-sn-glycerol 3-phosphate [cytosol]. 2-Acyl-sn-glycero-3-phosphatidate (n-C12:0) transporter via facilitated diffusion (periplasm), encoded by YgeD [STM3009].
- 2-tetradecanoyl-sn-glycerol 3-phosphate [periplasm] -> 2-tetradecanoyl-sn-glycerol 3-phosphate [cytosol]. 2-Acyl-sn-glycero-3-phosphatidate (n-C14:0) transporter via facilitated diffusion (periplasm), encoded by YgeD [STM3009].
- 2-tetradec-7-enoyl-sn-glycerol 3-phosphate [periplasm] -> 2-tetradec-7-enoyl-sn-glycerol 3-phosphate [cytosol]. 2-Acyl-sn-glycero-3-phosphatidate (n-C14:1) transporter via facilitated diffusion (periplasm), encoded by YgeD [STM3009].
- 2-hexadecanoyl-sn-glycerol 3-phosphate [periplasm] -> 2-hexadecanoyl-sn-glycerol 3-phosphate [cytosol]. 2-Acyl-sn-glycero-3-phosphatidate (n-C16:0) transporter via facilitated diffusion (periplasm), encoded by YgeD [STM3009].
- 2-hexadec-9-enoyl-sn-glycerol 3-phosphate [periplasm] -> 2-hexadec-9-enoyl-sn-glycerol 3-phosphate [cytosol]. 2-Acyl-sn-glycero-3-phosphatidate (n-C16:1) transporter via facilitated diffusion (periplasm), encoded by YgeD [STM3009].
- 2-octadecanoyl-sn-glycerol 3-phosphate [periplasm] -> 2-octadecanoyl-sn-glycerol 3-phosphate [cytosol]. 2-Acyl-sn-glycero-3-phosphatidate (n-C18:0) transporter via facilitated diffusion (periplasm), encoded by YgeD [STM3009].
- 2-octadec-11-enoyl-sn-glycerol 3-phosphate [periplasm] -> 2-octadec-11-enoyl-sn-glycerol 3-phosphate [cytosol]. 2-Acyl-sn-glycero-3-phosphatidate (n-C18:1) transporter via facilitated diffusion (periplasm), encoded by YgeD [STM3009].
- 1,5-Diaminopentane [cytosol] + H+ [periplasm] + L-Lysine [periplasm] -> 1,5-Diaminopentane [periplasm] + H+ [cytosol] + L-Lysine [cytosol]. Lysine/Cadaverine antiporter (periplasm), encoded by CadB [STM2558].
- H+ [periplasm] + L-Lysine [cytosol] -> H+ [cytosol] + L-Lysine [periplasm]. L-lysine transport out via proton antiport (cytoplasm to periplasm), encoded by YggA [STM3066].
- ATP [cytosol] + H2O [cytosol] + L-Lysine [periplasm] -> ADP [cytosol] + H+ [cytosol] + L-Lysine [cytosol] + Phosphate [cytosol]. L-lysine transport via ABC system (periplasm) (EC 3.6.3.21), encoded by ArgT [STM2355] and HisM [STM2352] and HisP [STM2351] and HisQ [STM2353].
- H+ [periplasm] + L-Lysine [periplasm] -> H+ [cytosol] + L-Lysine [cytosol]. L-lysine transport in via proton symport (periplasm), encoded by LysP [STM2200].
- ATP [cytosol] + D-Carnitine [periplasm] + H2O [cytosol] -> ADP [cytosol] + D-Carnitine [cytosol] + H+ [cytosol] + Phosphate [cytosol]. D-carnitine transport via ABC system (periplasm), encoded by ProV [STM2809] and ProW [STM2810] and ProX [STM2811].
- D-Carnitine [periplasm] + H+ [periplasm] <-> D-Carnitine [cytosol] + H+ [cytosol]. D-carnitine outward transport (H+ antiport), encoded by ProP [STM4290].
- D-Carnitine [cytosol] + L-Carnitine [periplasm] -> D-Carnitine [periplasm] + L-Carnitine [cytosol]. L-carnitine/D-carnitine antiporter (periplasm), encoded by CaiT [STM0074].
- ATP [cytosol] + Reduced glutathione [cytosol] + H2O [cytosol] -> ADP [cytosol] + Reduced glutathione [periplasm] + H+ [cytosol] + Phosphate [cytosol]. Glutathione export via ABC system (cytoplasm to periplasm), encoded by CydC [STM0956] and CydD [STM0957].
- ATP [cytosol] + Reduced glutathione [periplasm] + H2O [cytosol] -> ADP [cytosol] + Reduced glutathione [cytosol] + H+ [cytosol] + Phosphate [cytosol]. Reduced glutathione via ABC system (periplasm), encoded by YliA [STM0848] and YliB [STM0849] and YliC [STM0850] and YliD [STM0851].
- H+ [cytosol] + Indole [cytosol] -> H+ [periplasm] + Indole [periplasm]. Indole transport via proton symport, irreversible (periplasm), encoded by AcrE [STM3390] and AcrF [STM3391].
- H+ [periplasm] + Indole [periplasm] <-> H+ [cytosol] + Indole [cytosol]. Indole transport via proton symport, reversible (periplasm), encoded by Mtr [STM3279].
- H+ [periplasm] + Melibiose [periplasm] -> H+ [cytosol] + Melibiose [cytosol]. Melibiose transport in via symport (periplasm), encoded by MelB [STM4299].
- H+ [periplasm] + Melibiose [cytosol] -> H+ [cytosol] + Melibiose [periplasm]. Melibiose transport in via antiport (periplasm), encoded by YdeA [STM1522].
- ATP [cytosol] + H2O [cytosol] + L-Threonine [periplasm] -> ADP [cytosol] + H+ [cytosol] + Phosphate [cytosol] + L-Threonine [cytosol]. L-threonine transport via ABC system (periplasm), encoded by LivF [STM3560] and LivG [STM3561] and LivH [STM3563] and LivJ [STM3567] and LivM [STM3562].
- H+ [periplasm] + L-Threonine [cytosol] -> H+ [cytosol] + L-Threonine [periplasm]. L-threonine efflux transport via proton antiport (periplasm), encoded by YbiF [STM0832] or RhtC [STM3959].
- H+ [periplasm] + L-Threonine [periplasm] <-> H+ [cytosol] + L-Threonine [cytosol]. L-threonine reversible transport via proton symport (periplasm), encoded by TdcC [STM3243].
- Sodium [periplasm] + L-Threonine [periplasm] -> Sodium [cytosol] + L-Threonine [cytosol]. L-threonine  via sodium symport (periplasm), encoded by YgjU [STM3225].
- L-Arabinose [periplasm] + H+ [periplasm] <-> L-Arabinose [cytosol] + H+ [cytosol]. L-arabinose transport via proton symport (periplasm), encoded by AraE [STM3016].
- L-Arabinose [cytosol] + H+ [periplasm] -> L-Arabinose [periplasm] + H+ [cytosol]. L-arabinose transport via proton antiport (periplasm), encoded by YdeA [STM1522].
- ATP [cytosol] + L-Cysteine [cytosol] + H2O [cytosol] -> ADP [cytosol] + L-Cysteine [periplasm] + H+ [cytosol] + Phosphate [cytosol]. L-cysteine export via ABC system (cytoplasm to periplasm) (EC 3.6.3.21), encoded by CydC [STM0956] and CydD [STM0957].
- ATP [cytosol] + L-Cysteine [periplasm] + H2O [cytosol] -> ADP [cytosol] + L-Cysteine [cytosol] + H+ [cytosol] + Phosphate [cytosol]. L-cysteine uptake via ABC system (periplasm) (EC 3.6.3.21), no gene assigned.
- L-Cysteine [cytosol] -> L-Cysteine [periplasm]. L-cysteine export via facilitated transport, encoded by YfiK [STM2645] or YdeD [STM1517].
- Formate [periplasm] + H+ [periplasm] -> Formate [cytosol] + H+ [cytosol]. Formate transport via proton symport (uptake only, periplasm), encoded by FocA [STM0974].
- Formate [cytosol] -> Formate [periplasm]. Formate transport via diffusion (cytoplasm to periplasm), encoded by FocA [STM0974].